DNAJC19 (DnaJ (Hsp40) homolog, subfamily C, member 19)
Signalling relations curated in SPIKE. Organism: Homo sapiens.

- Upstream: MYC activates (+) DNAJC19 by transcription regulation. MYC putative target genes [Zeller 2006, PMID 17093053]